Biotin biosynthesis in Pseudomonas fluorescens (strain ATCC BAA-477 / NRRL B-23932 / Pf-5)

Class: Cofactor biosynthesis

Member: 8-amino-7-oxononanoate synthase, gene bioF (PFL_5692), UniProt Q4K4T3, EC 2.3.1.47
  6-carboxyhexanoyl-[ACP] + L-alanine + H(+) = (8S)-8-amino-7-oxononanoate + holo-[ACP] + CO2 [RHEA:42288]
  Cofactors: pyridoxal 5'-phosphate
  Function: Catalyzes the decarboxylative condensation of pimeloyl-[acyl-carrier protein] and L-alanine to produce 8-amino-7-oxononanoate (AON), [acyl-carrier protein], and carbon dioxide.
  Evidence for the pathway: by sequence model

Sub-pathway: biotin from 7,8-diaminononanoate
Step 2 of 2: Biotin synthase, gene bioB (PFL_5693), UniProt Q4K4T2, EC 2.8.1.6
  (4R,5S)-dethiobiotin + (sulfur carrier)-SH + 2 reduced [2Fe-2S]-[ferredoxin] + 2 S-adenosyl-L-methionine = (sulfur carrier)-H + biotin + 2 5'-deoxyadenosine + 2 L-methionine + 2 oxidized [2Fe-2S]-[ferredoxin] [RHEA:22060]
  Cofactors: [4Fe-4S] cluster, [2Fe-2S] cluster
  Evidence for the pathway: by sequence model
